rps27.1 (ZFIN:ZDB-GENE-050522-549)
Organism: Danio rerio
Type: Gene Ontology causal activity model

Annotated activities:
- rps27.1 acts causally upstream of or within erythrocyte differentiation [mutant phenotype: PMID 25424902]